GPSM3 (G-protein signaling modulator 3)
Signalling relations curated in SPIKE. Organism: Homo sapiens.

- Interacts with: FGFR3 (Y2H) [PMID 14667819, 17145710]